Proteasome degradation
Organism: Saccharomyces cerevisiae. WikiPathways WP158.
Classified as: ubiquitin/proteasome degradation pathway

Pathway describing the role of various genes in the proteasome degradation process.

Interactions (the order is not curated; it follows the arrows of the diagram):
1. UBI4 leads to HIST1H2AB
2. UBI4 leads to AMP Ubiquitin/E1 Complex
3. AMP Ubiquitin/E1 Complex leads to Ubiquitin/E2 Complex
4. Ubiquitin/E2 Complex leads to Ubiquitin/Protein
5. Ubiquitin/Protein leads to Proteasome 26 S
6. Cytosolic Proteins leads to Proteasome 20S (dashed line)
7. NEDD4 leads to E3/Protein
8. IFNG leads to PSME3 (dashed line)
9. IFNG leads to PSMB8 (dashed line)
10. PRE6 leads to Degrades only Peptides (dashed line)
11. Degrades only Peptides leads to Presentation by MHC class 1 (dashed line)
12. PUP1 leads to Degrades only Peptides (dashed line)
13. RPT6 leads to Unfolds and Degrades (dashed line)
14. Unfolds and Degrades leads to Presentation by MHC class 1 (dashed line)

Also drawn, without a connecting line: ATP; UBA1; UBE1L; HTA2; HTZ1; UBE2B; UBE2D1; UBC5; UBC4; PSME1; PSME2; RPN1; RPT2; RPN10; RPN2; RPT1; PSMD5; PRE5; PRE7; RPT5; PSMD6; PRE8; PRE1; RPT3; RPN8; PRE10; PSMB3; RPT6; RPN12; PRE9; PRE4; RPT4; NAS2; PUP2; PRE2; NAS6; SCL1; PRE3; PSMB9; RPN6; PSMB10; RPN3; RPN5; RPN9; HLA-A; HLA-F; HLA-B; HLA-G; HLA-C; HLA-H; HLA-E; HLA-J

Genes and proteins (36): UBC4, PRE10, PRE3, PRE4, RPT6, PRE9, RPN5, RPN2, HTA2, RPN8, PRE6, NAS6, NAS2, PRE1, PUP1, SCL1, RPN6, PRE5, PRE2, RPN1, UBA1, PUP2, RPN10, HTZ1, RPT3, PRE7, RPN9, PRE8, UBI4, RPT5, RPN12, RPT4, RPT1, UBC5, RPT2, RPN3

Metabolites: ATP (CAS 1927-31-7)

Diagram labels: Oxidatively Damaged; Activators of; 20S Complex; Catalytic Core (p45); Lid subunits; (PA700) (ATP dependent); Alpha subunits; Beta subunits; p45 ATPase Subunit; Intact Proteins